Oxidative Phosphorylation in Escherichia coli str. K-12 substr. MG1655
Subsystem of iJO1366, a genome-scale metabolic model of Escherichia coli str. K-12 substr. MG1655. It holds 52 reactions and 99 genes.

reaction | equation | compartment | EC | gene rule | PMID
ATPS4rpp: ATP synthase (four protons for one ATP) (periplasm) | ADP [cytosol] + 4 H+ [periplasm] + Phosphate [cytosol] <=> ATP [cytosol] + H2O [cytosol] + 3 H+ [cytosol] | several | 3.6.3.14 | ((atpF and atpE and atpB) and (atpC and atpD and atpG and atpA and atpH) and atpI) or ((atpF and atpE and atpB) and (atpC and atpD and atpG and atpA and atpH)) | -
CRNBTCT: Gamma-butyrobetainyl-CoA: carnitine CoA transferase | Gamma-butyrobetainyl-CoA + L-Carnitine <=> L-Carnitinyl-CoA + Gamma-butyrobetaine | cytosol | 2.8.3.21 | caiB | -
CRNCAR: Carnitine-CoA racemase | L-Carnitinyl-CoA <=> D-carnitinyl-CoA | cytosol | 5.1.1 | caiD | -
CRNCBCT: Crotonobetainyl-CoA: carnitine CoA transferase | L-Carnitine + Crotonobetainyl-CoA <=> L-Carnitinyl-CoA + Crotonobetaine | cytosol | 2.8.3.21 | caiB | -
CRNCDH: Carnityl-CoA dehydratse | L-Carnitinyl-CoA <=> Crotonobetainyl-CoA + H2O | cytosol | 4.2.1.149 | caiD | -
CTBTCAL2: Crotonobetaine-CoA Ligase | ATP + CoA + Crotonobetaine => ADP + Crotonobetainyl-CoA + Phosphate | cytosol | - | caiC | -
CRNCAL2: Carnitine-CoA Ligase | ATP + CoA + L-Carnitine => ADP + L-Carnitinyl-CoA + Phosphate | cytosol | - | caiC | -
CRNDCAL2: D-Carnitine-CoA Ligase | ATP + CoA + D-Carnitine => ADP + D-carnitinyl-CoA + Phosphate | cytosol | - | caiC | -
CYTBDpp: Cytochrome oxidase bd (ubiquinol-8: 2 protons) (periplasm) | 2 H+ [cytosol] + 0.5 O2 [cytosol] + Ubiquinol-8 [cytosol] => H2O [cytosol] + 2 H+ [periplasm] + Ubiquinone-8 [cytosol] | several | - | (appC and appB) or (cydA and cydB) | -
CYTBO3_4pp: Cytochrome oxidase bo3 (ubiquinol-8: 4 protons) (periplasm) | 4 H+ [cytosol] + 0.5 O2 [cytosol] + Ubiquinol-8 [cytosol] => H2O [cytosol] + 4 H+ [periplasm] + Ubiquinone-8 [cytosol] | several | - | cyoD and cyoC and cyoB and cyoA | -
FDH4pp: Formate dehydrogenase (quinone-8) (periplasm) | Formate [periplasm] + 2 H+ [cytosol] + Ubiquinone-8 [cytosol] => CO2 [periplasm] + H+ [periplasm] + Ubiquinol-8 [cytosol] | several | - | (fdoI and fdoH and fdoG) or (fdnG and fdnH and fdnI) | -
G3PD5: Glycerol-3-phosphate dehydrogenase (ubiquinone-8) | Glycerol 3-phosphate + Ubiquinone-8 => Dihydroxyacetone phosphate + Ubiquinol-8 | cytosol | - | (glpA and glpB and glpC) or glpD | -
GLCDpp: Glucose dehydrogenase (ubiquinone-8 as acceptor) (periplasm) | D-Glucose [periplasm] + H2O [periplasm] + Ubiquinone-8 [cytosol] => D-Gluconate [periplasm] + H+ [periplasm] + Ubiquinol-8 [cytosol] | several | - | gcd or yliI | -
HYD1pp: Hydrogenase (ubiquinone-8: 2 protons) (periplasm) | Hydrogen [cytosol] + 2 H+ [cytosol] + Ubiquinone-8 [cytosol] => 2 H+ [periplasm] + Ubiquinol-8 [cytosol] | several | - | (hyaA and hyaB and hyaC) or (hybC and hybB and hybA and hybO) or (hycG and hycF and hycE and hycD and hycC and hycB) | -
L_LACD2: L-Lactate dehydrogenase (ubiquinone) | L-Lactate + Ubiquinone-8 => Pyruvate + Ubiquinol-8 | cytosol | 1.1.2.3 | lldD or (ykgE and ykgF and ykgG) | -
POX: Pyruvate oxidase | H2O + Pyruvate + Ubiquinone-8 => Acetate + CO2 + Ubiquinol-8 | cytosol | - | poxB | -
LDH_D2: D-lactate dehydrogenase | D-Lactate + Ubiquinone-8 => Pyruvate + Ubiquinol-8 | cytosol | - | dld | -
NADH16pp: NADH dehydrogenase (ubiquinone-8 & 3 protons) (periplasm) | 4 H+ [cytosol] + NADH [cytosol] + Ubiquinone-8 [cytosol] => 3 H+ [periplasm] + NAD+ [cytosol] + Ubiquinol-8 [cytosol] | several | 1.6.5.3 | nuoN and nuoM and nuoL and nuoK and nuoJ and nuoI and nuoH and nuoG and nuoF and nuoE and nuoC and nuoB and nuoA | -
NADH5: NADH dehydrogenase (ubiquinone-8 ) | H+ + NADH + Ubiquinone-8 => NAD+ + Ubiquinol-8 | cytosol | - | ndh | -
NADPHQR2: NADPH Quinone Reductase (Ubiquinone-8) | H+ + NADPH + Ubiquinone-8 => NADP+ + Ubiquinol-8 | cytosol | - | mdaB | -
NADTRHD: NAD transhydrogenase | NAD+ + NADPH => NADH + NADP+ | cytosol | 1.6.1.3, 1.6.1.2, 1.6.1.1 | sthA or (pntB and pntA) | -
NO3R1pp: Nitrate reductase (Ubiquinol-8) (periplasm) | 2 H+ [cytosol] + Nitrate [cytosol] + Ubiquinol-8 [cytosol] => H2O [cytosol] + 2 H+ [periplasm] + Nitrite [cytosol] + Ubiquinone-8 [cytosol] | several | - | (narV and narW and narY and narZ) or (narG and narH and narJ and narI) | -
NTRIR2x: Nitrite Reductase (NADH) | 5 H+ + 3 NADH + Nitrite => 2 H2O + 3 NAD+ + Ammonium | cytosol | 1.7.1.4, 1.7.1.15 | nirB and nirD | -
PPK2: Polyphosphate kinase | ATP + Diphosphate <=> ADP + Inorganic triphosphate | cytosol | - | ppk | -
PPK: Polyphosphate kinase | ATP + Phosphate <=> ADP + Diphosphate | cytosol | - | ppk | -
QMO2: Quinol monooxygenase (Ubiquinol-8) | 2 O2 + Ubiquinol-8 => 2 H+ + 2 Superoxide anion + Ubiquinone-8 | cytosol | - | ygiN | -
SUCDi: Succinate dehydrogenase (irreversible) | Ubiquinone-8 + Succinate => Fumarate + Ubiquinol-8 | cytosol | - | sdhC and sdhD and sdhA and sdhB | -
TRDR: Thioredoxin reductase (NADPH) | H+ + NADPH + Oxidized thioredoxin => NADP+ + Reduced thioredoxin | cytosol | 1.8.1.9, 1.6.4.5 | (trxA and trxB) or (trxB and trxC) | -
THD2pp: NAD(P) transhydrogenase (periplasm) | 2 H+ [periplasm] + NADH [cytosol] + NADP+ [cytosol] => 2 H+ [cytosol] + NAD+ [cytosol] + NADPH [cytosol] | several | 1.6.1.1 | pntB and pntA | -
CYTBD2pp: Cytochrome oxidase bd (menaquinol-8: 2 protons) (periplasm) | 2 H+ [cytosol] + Menaquinol 8 [cytosol] + 0.5 O2 [cytosol] => H2O [cytosol] + 2 H+ [periplasm] + Menaquinone 8 [cytosol] | several | - | appC and appB | -
FDH5pp: Formate Dehydrogenase (menaquinone-8) (periplasm) | Formate [periplasm] + 2 H+ [cytosol] + Menaquinone 8 [cytosol] => CO2 [periplasm] + H+ [periplasm] + Menaquinol 8 [cytosol] | several | - | (fdnG and fdnH and fdnI) or (fdoI and fdoH and fdoG) | -
DMSOR1: Dimethyl sulfoxide reductase (Menaquinol 8) | Dimethyl sulfoxide + Menaquinol 8 => Dimethyl sulfide + H2O + Menaquinone 8 | cytosol | - | (ynfE and ynfF and ynfG and ynfH) or (dmsA and dmsB and dmsC) | -
G3PD6: Glycerol-3-phosphate dehydrogenase (menaquinone-8) | Glycerol 3-phosphate + Menaquinone 8 => Dihydroxyacetone phosphate + Menaquinol 8 | cytosol | - | glpA and glpB and glpC | -
DMSOR1pp: Dimethyl sulfoxide reductase (Menaquinol 8) (periplasm) | Dimethyl sulfoxide [periplasm] + Menaquinol 8 [cytosol] => Dimethyl sulfide [periplasm] + H2O [periplasm] + Menaquinone 8 [cytosol] | several | - | torZ and torY | -
HYD2pp: Hydrogenase (menaquinone8: 2 protons) (periplasm) | Hydrogen [cytosol] + 2 H+ [cytosol] + Menaquinone 8 [cytosol] => 2 H+ [periplasm] + Menaquinol 8 [cytosol] | several | - | (hyaA and hyaB and hyaC) or (hybC and hybB and hybA and hybO) | -
NO3R2pp: Nitrate reductase (Menaquinol-8) (periplasm) | 2 H+ [cytosol] + Menaquinol 8 [cytosol] + Nitrate [cytosol] => H2O [cytosol] + 2 H+ [periplasm] + Menaquinone 8 [cytosol] + Nitrite [cytosol] | several | - | (narV and narW and narY and narZ) or (narG and narH and narJ and narI) | -
L_LACD3: L-Lactate dehydrogenase (menaquinone) | L-Lactate + Menaquinone 8 => Menaquinol 8 + Pyruvate | cytosol | 1.1.2.3 | lldD or (ykgE and ykgF and ykgG) | -
QMO3: Quinol monooxygenase (menaquinol 8) | Menaquinol 8 + 2 O2 => 2 H+ + Menaquinone 8 + 2 Superoxide anion | cytosol | - | ygiN | -
NADH10: NADH dehydrogenase (menaquinone-8 & 0 protons) | H+ + Menaquinone 8 + NADH => Menaquinol 8 + NAD+ | cytosol | - | ndh | -
TMAOR1: Trimethylamine N-oxide reductase (menaquinol 8) | H+ + Menaquinol 8 + Trimethylamine N-oxide => H2O + Menaquinone 8 + Trimethylamine | cytosol | - | (dmsA and dmsB and dmsC) or (ynfE and ynfF and ynfG and ynfH) | -
NADH17pp: NADH dehydrogenase (menaquinone-8 & 3 protons) (periplasm) | 4 H+ [cytosol] + Menaquinone 8 [cytosol] + NADH [cytosol] => 3 H+ [periplasm] + Menaquinol 8 [cytosol] + NAD+ [cytosol] | several | 1.6.5.3 | nuoN and nuoM and nuoL and nuoK and nuoJ and nuoI and nuoH and nuoG and nuoF and nuoE and nuoC and nuoB and nuoA | -
TMAOR1pp: Trimethylamine N-oxide reductase (menaquinol 8) (periplasm) | H+ [periplasm] + Menaquinol 8 [cytosol] + Trimethylamine N-oxide [periplasm] => H2O [periplasm] + Menaquinone 8 [cytosol] + Trimethylamine [periplasm] | several | - | (torC and torA) or (torZ and torY) | -
NADPHQR3: NADPH Quinone Reductase (Menaquinone-8) | H+ + Menaquinone 8 + NADPH => Menaquinol 8 + NADP+ | cytosol | - | mdaB | -
DMSOR2: Dimethyl sulfoxide reductase (Demethylmenaquinol 8) | 2-Demethylmenaquinol 8 + Dimethyl sulfoxide => 2-Demethylmenaquinone 8 + Dimethyl sulfide + H2O | cytosol | - | dmsA and dmsB and dmsC | -
G3PD7: Glycerol-3-phosphate dehydrogenase (demethylmenaquinone-8) | 2-Demethylmenaquinone 8 + Glycerol 3-phosphate => 2-Demethylmenaquinol 8 + Dihydroxyacetone phosphate | cytosol | 1.1.99.5 | glpA and glpB and glpC | -
DMSOR2pp: Dimethyl sulfoxide reductase (Demethylmenaquinol 8) (periplasm) | 2-Demethylmenaquinol 8 [cytosol] + Dimethyl sulfoxide [periplasm] => 2-Demethylmenaquinone 8 [cytosol] + Dimethyl sulfide [periplasm] + H2O [periplasm] | several | - | torZ and torY | -
HYD3pp: Hydrogenase (Demethylmenaquinone-8: 2 protons) (periplasm) | 2-Demethylmenaquinone 8 [cytosol] + Hydrogen [cytosol] + 2 H+ [cytosol] => 2-Demethylmenaquinol 8 [cytosol] + 2 H+ [periplasm] | several | 1.18.99.1 | (hyaA and hyaB and hyaC) or (hybC and hybB and hybA and hybO) | -
TMAOR2: Trimethylamine N-oxide reductase (demethylmenaquinol 8) | 2-Demethylmenaquinol 8 + H+ + Trimethylamine N-oxide => 2-Demethylmenaquinone 8 + H2O + Trimethylamine | cytosol | - | dmsA and dmsB and dmsC | -
NADH18pp: NADH dehydrogenase (demethylmenaquinone-8 & 3 protons) (periplasm) | 2-Demethylmenaquinone 8 [cytosol] + 4 H+ [cytosol] + NADH [cytosol] => 2-Demethylmenaquinol 8 [cytosol] + 3 H+ [periplasm] + NAD+ [cytosol] | several | 1.6.5.3 | nuoN and nuoM and nuoL and nuoK and nuoJ and nuoI and nuoH and nuoG and nuoF and nuoE and nuoC and nuoB and nuoA | -
TMAOR2pp: Trimethylamine N-oxide reductase (demethylmenaquinol 8) (periplasm) | 2-Demethylmenaquinol 8 [cytosol] + H+ [periplasm] + Trimethylamine N-oxide [periplasm] => 2-Demethylmenaquinone 8 [cytosol] + H2O [periplasm] + Trimethylamine [periplasm] | several | - | (torC and torA) or (torZ and torY) | -
NADH9: NADH dehydrogenase (demethylmenaquinone-8 & 0 protons) | 2-Demethylmenaquinone 8 + H+ + NADH => 2-Demethylmenaquinol 8 + NAD+ | cytosol | - | ndh | -
NADPHQR4: NADPH Quinone Reductase (2-Demethylmenaquinone-8) | 2-Demethylmenaquinone 8 + H+ + NADPH => 2-Demethylmenaquinol 8 + NADP+ | cytosol | - | mdaB | -

Genes: atpF, atpE, atpB, atpC, atpD, atpG, atpA, atpH, atpI, caiB, caiC, caiD, appC, appB, cydA, cydB, cyoD, cyoC, cyoB, cyoA, ynfE, ynfF, ynfG, ynfH, dmsA, dmsB, dmsC, torZ, torY, fdoI, fdoH, fdoG, fdnG, fdnH, fdnI, glpA, glpB, glpC, glpD, gcd, yliI, hyaA, hyaB, hyaC, hybC, hybB, hybA, hybO, hycG, hycF, hycE, hycD, hycC, hycB, lldD, ykgE, ykgF, ykgG, dld, ndh, nuoN, nuoM, nuoL, nuoK, nuoJ, nuoI, nuoH, nuoG, nuoF, nuoE, nuoC, nuoB, nuoA, mdaB, sthA, pntB, pntA, narV, narW, narY, narZ, narG, narH, narJ, narI, nirB, nirD, poxB, ppk, ygiN, sdhC, sdhD, sdhA, sdhB, torC, torA, trxA, trxB, trxC